Organism: Arabidopsis thaliana
Category: Metabolite Pathway / Metabolic

## Reactions
1. Pyruvic acid + Phosphate + Adenosine triphosphate => Hydrogen Ion + Adenosine monophosphate + Pyrophosphate + Phosphoenolpyruvic acid; catalysed by Pyruvate, phosphate dikinase 1, chloroplastic (PPDK); EC 2.7.9.1
2. Hydrogen carbonate + Phosphoenolpyruvic acid => Oxalacetic acid + Phosphate; catalysed by Phosphoenolpyruvate carboxylase 3 (PPC3); EC 4.1.1.31
3. Water + Oxalacetic acid + Acetyl-CoA => Coenzyme A + Citric acid + Hydrogen Ion; catalysed by Citrate synthase 3, peroxisomal (CSY3); EC 2.3.3.16
4. Citric acid <=> cis-Aconitic acid + Water; catalysed by Aconitate hydratase, mitochondrial (ACO1, ACO3, ACO2); EC 4.2.1.3
5. cis-Aconitic acid + Water <=> Isocitric acid; catalysed by Aconitate hydratase, mitochondrial (ACO1, ACO3, ACO2); EC 4.2.1.3
6. NAD + Isocitric acid => NADH + Oxoglutaric acid + Hydrogen Ion + Carbon dioxide; catalysed by Isocitrate dehydrogenase (IDH1, IDH2, IDH-III, IDH-IV, IDH-V, IDH-VI); EC 1.1.1.41
7. Transport: Oxoglutaric acid [Cytoplasm] => Oxoglutaric acid [Mitochondrial Matrix]
8. NADP + Isocitric acid => Oxoglutaric acid + Carbon dioxide + NADPH; catalysed by Cytosolic isocitrate dehydrogenase [NADP] (cICDH); EC 1.1.1.42
9. cis-Aconitic acid => Water + Isocitric acid; catalysed by Aconitate hydratase 1 (ACO1)
10. Citric acid => Water + cis-Aconitic acid; catalysed by Aconitate hydratase 1 (ACO1); EC 4.2.1.3
11. Water + Oxalacetic acid + Acetyl-CoA => Coenzyme A + Citric acid + Hydrogen Ion; catalysed by Citrate synthase 2, peroxisomal (CSY2); EC 2.3.3.16
12. Water + Oxalacetic acid + Acetyl-CoA => Coenzyme A + Citric acid + Hydrogen Ion; catalysed by Citrate synthase, mitochondrial (ATCS)
13. Reduced ferredoxin + Oxoglutaric acid + Hydrogen Ion + L-Glutamine => Oxidized ferredoxin + L-Glutamic acid; catalysed by Ferredoxin-dependent glutamate synthase 1, chloroplastic/mitochondrial (GLU1); EC 1.4.7.1
14. L-Glutamic acid + Ammonium + Adenosine triphosphate => Adenosine diphosphate + Hydrogen Ion + L-Glutamine + Phosphate; catalysed by Glutamine synthetase cytosolic (GLN1;4, GLN1;5, GSR 1, GSR2, GLN1-3); EC 6.3.1.2
15. Water + L-Glutamine <=> L-Glutamic acid + Ammonium; catalysed by Probable pyridoxal 5'-phosphate synthase subunit PDX2 (PDX2); EC 4.3.3.6,3.5.1.2

## Linked pathways
Arginine Metabolism (SMP0002416) via L-Glutamine

## Proteins
Oxidized ferredoxin; Reduced ferredoxin; Aconitate hydratase 1 (ACO1, Q42560); Isocitrate dehydrogenase [NAD] catalytic subunit 6, mitochondrial (IDH-VI, Q8LG77); Aconitate hydratase 3, mitochondrial (ACO2, Q94A28); Aconitate hydratase 2, mitochondrial (ACO3, Q9SIB9); Isocitrate dehydrogenase [NAD] regulatory subunit 3, mitochondrial (IDH-III, O81796); Isocitrate dehydrogenase [NAD] regulatory subunit 2, mitochondrial (IDH2, P93032); Isocitrate dehydrogenase [NAD] catalytic subunit 5, mitochondrial (IDH-V, Q945K7); Putative isocitrate dehydrogenase [NAD] subunit-like 4 (IDH-IV, Q9LQK9); Isocitrate dehydrogenase [NAD] regulatory subunit 1, mitochondrial (IDH1, Q8LFC0); Citrate synthase 4, mitochondrial (ATCS, P20115); Pyruvate, phosphate dikinase 1, chloroplastic (PPDK, O23404); Ferredoxin-dependent glutamate synthase 1, chloroplastic/mitochondrial (GLU1, Q9ZNZ7); Citrate synthase 2, peroxisomal (CSY2, Q9LXS6); Phosphoenolpyruvate carboxylase 3 (PPC3, Q84VW9); Cytosolic isocitrate dehydrogenase [NADP] (cICDH, Q9SRZ6); Citrate synthase 3, peroxisomal (CSY3, Q9SJH7); Glutamine synthetase cytosolic isozyme 1-4 (GLN1;4, Q9FMD9); Glutamine synthetase cytosolic isozyme 1-3 (GLN1-3, Q9LVI8); Probable pyridoxal 5'-phosphate synthase subunit PDX2 (PDX2, Q8LAD0); Glutamine synthetase cytosolic isozyme 1-5 (GLN1;5, Q8GXW5); Glutamine synthetase cytosolic isozyme 1-2 (GSR2, Q8LCE1); Glutamine synthetase cytosolic isozyme 1-1 (GSR 1, Q56WN1)

## Metabolites
Acetyl-CoA; Adenosine diphosphate; Adenosine monophosphate; Adenosine triphosphate; Ammonium; Carbon dioxide; Citric acid; Coenzyme A; Hydrogen Ion; Hydrogen carbonate; Isocitric acid; L-Glutamic acid; L-Glutamine; NAD; NADH; NADP; NADPH; Oxalacetic acid; Oxoglutaric acid; Phosphate; Phosphoenolpyruvic acid; Pyrophosphate; Pyruvic acid; Water; cis-Aconitic acid

## Summary
Glutamine biosynthesis begins in the chloroplast with pyruvic acid reacting with an ATP and phosphate through an orthophosphate dikinase resulting in the release of diphosphate, AMP, a hydrogen ion and phosphoenolpyruvate. The latter compound reacts with hydrogen carbonate through a phosphoenolpyruvate carboxylase 3 resulting in the release of a phosphate and oxalacetic acid. Oxalacetic acid can be converted to citric acid either in the peroxisome or in the mitochondria. Citric acid reacts with an aconitate hydratase resulting in the release of cis-Aconitic acid in the mitchondria or in the cytosol. Cis-Aconitic acid reats with an aconitate hydratase again either in the mitochondria or a cytosol resulting in the release of isocitric acid. Isocitric acid reacts either with a NAD dependent isocitrate dehydrogenase or an NADP isocitrate dehydrogenase resulting in the release of oxoglutaric acid. Oxoglutaric acid reacts with a ferredoxin dependent glutamate synthase resulting in the release of a glutamic acid. glutamic acid reacts with a glutamine synthetase in the cytosol resulting in the release of L-glutamine. L-glutamine is degraded in the arginine metabolism or react with a PDX2 resulting in the release of glutamic acid which can be then degraded in a glutamic acid metabolism pathway.

## References
PMID 16527867, PMID 20199623, PMID 9596633, PMID 14757761, PMID 16915520, PMID 9461215, PMID 10617198, PMID 10907853

Pathway: Glutamine Metabolism (SMP0002426, PW002533)